MNXR115718: aryldialkylphosphatase

Reaction: a dialkyl phosphate + a phenol = an aryl dialkyl phosphate + H2O
Mass and charge balanced.
EC numbers: 3.1.8.1 (aryldialkylphosphatase)

The same reaction in each source database:
- MetaCyc ARYLDIALKYLPHOSPHATASE-RXN: an aryl dialkyl phosphate + H2O => a dialkyl phosphate + a phenol
